Target: IL2RA
Organism: Homo sapiens
Identifier: P01589
Protein name: Interleukin-2 receptor subunit alpha

Regulation collected from pathway and interaction resources:
1. IL2 (Interleukin-2) activates IL2RA [CellCall, CellTalkDB, DIP, DLRP, EMBRACE, Fantom5, Guide2Pharma, HINT, HPMR, HPRD, InnateDB, IntAct, KEGG, NetPath, Ramilowski2015, SIGNOR, SPIKE, STRING, UniProt, Wang, connectomeDB2020, iTALK; PMID 15265897, 1993646, 17032757, 12649439, 15178252, 15933202, 16293754, 16477002, 1940342, 3095922, 35631447, 36459543, 6815536, 8580082, 8894436, 8960125, 2, 3116143, 8260650]
2. IL2RB (Interleukin-2 receptor subunit beta) activates IL2RA [DIP, HINT, HPRD, InnateDB, NetPath, Wang; PMID 8006584, 11886175, 15178252, 1545122, 8568232, 3116143, 8260650]
3. PRKCA (Protein kinase C alpha type) acts on IL2RA [HPRD, PhosphoSite, SIGNOR, iPTMnet, phosphoELM; PMID 2941417, 2303462]
4. ICAM1 (Intercellular adhesion molecule 1) acts on IL2RA [CellTalkDB, Cellinker, EMBRACE, Fantom5, HPRD, Ramilowski2015, connectomeDB2020, iTALK; PMID 1976256]
5. IL15 (Interleukin-15) acts on IL2RA [CellCall, CellTalkDB, EMBRACE, Fantom5, Ramilowski2015, STRING, connectomeDB2020, iTALK; PMID 8734356]
6. PRKCB (Protein kinase C beta type) acts on IL2RA [HPRD, NetworKIN, PhosphoSite, phosphoELM; PMID 17570479]
7. STAT5B (Signal transducer and activator of transcription 5B) activates IL2RA [HPRD, Wang; PMID 10602027]
8. Signalling regulators without a cited paper, each activates IL2RA: B2M, CD247, CD3D, CD3E, CD3G, CD86, CD8A, CD8B, CREBBP, E2F1, ELF1, FOS, FOXP3, HLA-A, JUN, NFATC1, NFATC2, NFATC3, NMI, STAT4, STAT5A, TFDP1, TXN [Wang]
9. Signalling regulators without a cited paper, each inhibits IL2RA: CBL, CBLB, CBLC, CISH, IL4, JAK3, LCK, PTPN6, SOCS1, SOCS2, SOCS3, SOCS4, SOCS5, SOCS7 [Wang]; IL1RN [Guide2Pharma]; JAK1, RHOA [KEGG, Wang]
10. Signalling regulators without a cited paper, each acts on IL2RA: PRKCD, PRKCE, PRKCG [HPRD, PhosphoSite, phosphoELM]
11. NFKB1 complex induces transcription of IL2RA [ExTRI, NTNU.Curated, TFactS, TRRUST; PMID 11781710, 1349016, 1508203, 16670309, 1777483, 23144749, 2843985, 7636248, 7905283, 8029023, 8098618, 8427983, 8430069, 8455627, 8475098, 9135552]
12. NFKB1+NFKB2 complex induces transcription of IL2RA [ExTRI, NTNU.Curated, TFactS, TRRUST; PMID 11781710, 1349016, 1508203, 16670309, 1777483, 23144749, 2843985, 7636248, 7905283, 8029023, 8098618, 8427983, 8430069, 8455627, 8475098, 9135552]
13. NFKB1+REL complex induces transcription of IL2RA [ExTRI, NTNU.Curated, TFactS, TRRUST; PMID 11781710, 1349016, 1508203, 16670309, 1777483, 23144749, 2843985, 7636248, 7905283, 8029023, 8098618, 8427983, 8430069, 8455627, 8475098, 9135552]
14. NFKB1+RELA complex induces transcription of IL2RA [ExTRI, NTNU.Curated, TFactS, TRRUST; PMID 11781710, 1349016, 1508203, 16670309, 1777483, 23144749, 2843985, 7636248, 7905283, 8029023, 8098618, 8427983, 8430069, 8455627, 8475098, 9135552]
15. NFKB1+RELB complex induces transcription of IL2RA [ExTRI, NTNU.Curated, TFactS, TRRUST; PMID 11781710, 1349016, 1508203, 16670309, 1777483, 23144749, 2843985, 7636248, 7905283, 8029023, 8098618, 8427983, 8430069, 8455627, 8475098, 9135552]
16. NFKB2 complex induces transcription of IL2RA [ExTRI, NTNU.Curated, TFactS, TRRUST; PMID 11781710, 1349016, 1508203, 16670309, 1777483, 23144749, 2843985, 7636248, 7905283, 8029023, 8098618, 8427983, 8430069, 8455627, 8475098, 9135552]
17. NFKB2+REL complex induces transcription of IL2RA [ExTRI, NTNU.Curated, TFactS, TRRUST; PMID 11781710, 1349016, 1508203, 16670309, 1777483, 23144749, 2843985, 7636248, 7905283, 8029023, 8098618, 8427983, 8430069, 8455627, 8475098, 9135552]
18. NFKB2+RELA complex induces transcription of IL2RA [ExTRI, NTNU.Curated, TFactS, TRRUST; PMID 11781710, 1349016, 1508203, 16670309, 1777483, 23144749, 2843985, 7636248, 7905283, 8029023, 8098618, 8427983, 8430069, 8455627, 8475098, 9135552]
19. NFKB2+RELB complex induces transcription of IL2RA [ExTRI, NTNU.Curated, TFactS, TRRUST; PMID 11781710, 1349016, 1508203, 16670309, 1777483, 23144749, 2843985, 7636248, 7905283, 8029023, 8098618, 8427983, 8430069, 8455627, 8475098, 9135552]
20. REL complex induces transcription of IL2RA [ExTRI, NTNU.Curated, TFactS, TRRUST; PMID 11781710, 1349016, 1508203, 16670309, 1777483, 23144749, 2843985, 7636248, 7905283, 8029023, 8098618, 8427983, 8430069, 8455627, 8475098, 9135552]
21. RELA complex induces transcription of IL2RA [ExTRI, NTNU.Curated, TFactS, TRRUST; PMID 11781710, 1349016, 1508203, 16670309, 1777483, 23144749, 2843985, 7636248, 7905283, 8029023, 8098618, 8427983, 8430069, 8455627, 8475098, 9135552]
22. RELA+RELB complex induces transcription of IL2RA [ExTRI, NTNU.Curated, TFactS, TRRUST; PMID 11781710, 1349016, 1508203, 16670309, 1777483, 23144749, 2843985, 7636248, 7905283, 8029023, 8098618, 8427983, 8430069, 8455627, 8475098, 9135552]
23. RELB complex induces transcription of IL2RA [ExTRI, NTNU.Curated, TFactS, TRRUST; PMID 11781710, 1349016, 1508203, 16670309, 1777483, 23144749, 2843985, 7636248, 7905283, 8029023, 8098618, 8427983, 8430069, 8455627, 8475098, 9135552]
24. REL+RELA complex induces transcription of IL2RA [ExTRI, NTNU.Curated, TFactS, TRRUST; PMID 11781710, 1349016, 1508203, 16670309, 1777483, 23144749, 2843985, 7636248, 7905283, 8029023, 8098618, 8427983, 8430069, 8455627, 8475098, 9135552]
25. REL+RELB complex induces transcription of IL2RA [ExTRI, NTNU.Curated, TFactS, TRRUST; PMID 11781710, 1349016, 1508203, 16670309, 1777483, 23144749, 2843985, 7636248, 7905283, 8029023, 8098618, 8427983, 8430069, 8455627, 8475098, 9135552]
26. FOXP3 (Forkhead box protein P3) induces transcription of IL2RA [ARACNe-GTEx, DoRothEA-A, ExTRI, HTRIdb, NTNU.Curated, TRRUST, DoRothEA confidence A; PMID 15466453, 17028180, 18606654, 20554955, 21036387, 23144749]
27. NFKB1 (Nuclear factor NF-kappa-B p105 subunit) induces transcription of IL2RA [ExTRI, KEGG, NTNU.Curated, RegNetwork, TFactS, TRED, TRRUST, DoRothEA confidence A; PMID 11781710, 1777483, 7636248, 8029023, 8455627, 9135552]
28. RELA (Transcription factor p65) induces transcription of IL2RA [ExTRI, IntAct, KEGG, NTNU.Curated, RegNetwork, TRED, TRRUST, DoRothEA confidence A; PMID 11781710, 23144749, 7636248, 8430069, 9135552]
29. REL (Proto-oncogene c-Rel) induces transcription of IL2RA [ExTRI, NTNU.Curated, RegNetwork, TRED, TRRUST, DoRothEA confidence A; PMID 10221648, 1508203, 7636248]
30. STAT3 (Signal transducer and activator of transcription 3) induces transcription of IL2RA [RegNetwork, TFactS, TRED, TRRUST, DoRothEA confidence A; PMID 10068671, 11368440, 24159173]
31. STAT5A (Signal transducer and activator of transcription 5A) induces transcription of IL2RA [ExTRI, IntAct, KEGG, RegNetwork, TFactS, TRED, DoRothEA confidence A; PMID 16670309, 8943338, 9541574]
32. FOSB+JUN complex induces transcription of IL2RA [ExTRI, GEREDB, TFactS; PMID 16670309, 7889400]
33. FOSB+JUNB complex induces transcription of IL2RA [ExTRI, GEREDB, TFactS; PMID 16670309, 7889400]
34. FOSB+JUND complex induces transcription of IL2RA [ExTRI, GEREDB, TFactS; PMID 16670309, 7889400]
35. FOSL1+JUN complex induces transcription of IL2RA [ExTRI, GEREDB, TFactS; PMID 16670309, 7889400]
36. FOSL1+JUNB complex induces transcription of IL2RA [ExTRI, GEREDB, TFactS; PMID 16670309, 7889400]
37. FOSL1+JUND complex induces transcription of IL2RA [ExTRI, GEREDB, TFactS; PMID 16670309, 7889400]
38. FOSL2+JUN complex induces transcription of IL2RA [ExTRI, GEREDB, TFactS; PMID 16670309, 7889400]
39. FOSL2+JUNB complex induces transcription of IL2RA [ExTRI, GEREDB, TFactS; PMID 16670309, 7889400]
40. FOSL2+JUND complex induces transcription of IL2RA [ExTRI, GEREDB, TFactS; PMID 16670309, 7889400]
41. FOS+JUN complex induces transcription of IL2RA [ExTRI, GEREDB, TFactS; PMID 16670309, 7889400]
42. FOS+JUNB complex induces transcription of IL2RA [ExTRI, GEREDB, TFactS; PMID 16670309, 7889400]
43. FOS+JUND complex induces transcription of IL2RA [ExTRI, GEREDB, TFactS; PMID 16670309, 7889400]
44. JUN (Transcription factor Jun) induces transcription of IL2RA [ExTRI, GEREDB, KEGG, TFactS; PMID 14660657, 7889400]
45. JUN complex induces transcription of IL2RA [ExTRI, GEREDB, TFactS; PMID 16670309, 7889400]
46. JUNB complex induces transcription of IL2RA [ExTRI, GEREDB, TFactS; PMID 16670309, 7889400]
47. JUNB+JUND complex induces transcription of IL2RA [ExTRI, GEREDB, TFactS; PMID 16670309, 7889400]
48. JUND complex induces transcription of IL2RA [ExTRI, GEREDB, TFactS; PMID 16670309, 7889400]
49. JUN+JUNB complex induces transcription of IL2RA [ExTRI, GEREDB, TFactS; PMID 16670309, 7889400]
50. JUN+JUND complex induces transcription of IL2RA [ExTRI, GEREDB, TFactS; PMID 16670309, 7889400]
51. NFATC1 (Nuclear factor of activated T-cells, cytoplasmic 1) induces transcription of IL2RA [ExTRI, KEGG; PMID 19564342, 9763616]
52. RUNX1 (Runt-related transcription factor 1) induces transcription of IL2RA [PAZAR, Pavlidis2021, DoRothEA confidence D; PMID 17377532, 20385820]
53. SRF (Serum response factor) induces transcription of IL2RA [ExTRI, NTNU.Curated; PMID 7636248, 8455627]
54. STAT1 (Signal transducer and activator of transcription 1-alpha/beta) induces transcription of IL2RA [PAZAR, RegNetwork, TFactS, TRED, TRRUST, DoRothEA confidence A; PMID 10068671, 12244150]
55. STAT4 (Signal transducer and activator of transcription 4) induces transcription of IL2RA [ExTRI, RegNetwork, TRED, TRRUST, DoRothEA confidence A; PMID 10068671, 14660657]
56. CREB1 (Cyclic AMP-responsive element-binding protein 1) induces transcription of IL2RA [ExTRI, NTNU.Curated; PMID 15993752]
57. ELF1 (ETS-related transcription factor Elf-1) induces transcription of IL2RA [SIGNOR; PMID 7862168]
58. FOS (Protein c-Fos) induces transcription of IL2RA [ExTRI, KEGG, PAZAR, DoRothEA confidence A; PMID 2124241]
59. HMGB1 (High mobility group protein B1) induces transcription of IL2RA [SIGNOR; PMID 7862168]
60. MSC (Musculin) induces transcription of IL2RA [TRRUST, DoRothEA confidence D; PMID 19561533]
61. NFKB2 (Nuclear factor NF-kappa-B p100 subunit) induces transcription of IL2RA [ExTRI, KEGG, ReMap, DoRothEA confidence B; PMID 3139753]
62. NOTCH1 (Neurogenic locus notch homolog protein 1) induces transcription of IL2RA [SIGNOR; PMID 10933396]
63. POU2F1 (POU domain, class 2, transcription factor 1) induces transcription of IL2RA [TRRUST, DoRothEA confidence D; PMID 9135552]
64. RXRA (Retinoic acid receptor RXR-alpha) induces transcription of IL2RA [TRRUST, DoRothEA confidence D; PMID 12149223]
65. SATB1 (DNA-binding protein SATB1) induces transcription of IL2RA [TRRUST, DoRothEA confidence D; PMID 15713622]
66. STAT5B (Signal transducer and activator of transcription 5B) induces transcription of IL2RA [IntAct, KEGG, ReMap, RegNetwork, TFactS, TRED, DoRothEA confidence A; PMID 8943338]
67. TCF4 (Transcription factor 4) represses transcription of IL2RA [GEREDB, Pavlidis2021; PMID 16126178]
68. Transcription factors without a cited paper, each regulates transcription of IL2RA: GATA3 [KEGG, PAZAR, DoRothEA confidence A]; MAF [KEGG, ReMap, DoRothEA confidence B]
69. Small molecules without a cited paper, each acts on IL2RA: 20279, 3385, 3397, 36314, 451668, 667490 [CancerDrugsDB]
70. Phosphorylation at Ser268 by PRKCA [HPRD, PhosphoSite, SIGNOR, phosphoELM; PMID 2303462]; PRKCB [HPRD, KEA, PhosphoSite, phosphoELM; PMID 17570479]; PRKCG [HPRD, PhosphoSite, phosphoELM]; PRKCD [HPRD, PhosphoSite, phosphoELM]; PRKCE [HPRD, PhosphoSite, phosphoELM]
71. Phosphorylation at Thr271 by PRKCA [HPRD, PhosphoSite, SIGNOR, phosphoELM; PMID 2303462]; PRKCB [HPRD, PhosphoSite, phosphoELM]; PRKCG [HPRD, PhosphoSite, phosphoELM]; PRKCD [HPRD, PhosphoSite, phosphoELM]; PRKCE [HPRD, PhosphoSite, phosphoELM]
72. Binding partners, no direction known: IL2RA [HPRD, NetPath; PMID 11886175, 3116143, 8260650]; KITLG [KEGG]; STAT6 [KEGG]

Intercellular roles and location: adhesion, cell adhesion, cell surface, extracellular, intracellular, plasma membrane, plasma membrane transmembrane, receptor, transmembrane, transmembrane predicted
NetPath pathways: Interleukin-2 (IL-2)